Mechanistic target of rapamycin complex 1 (mTORC1) and mTORC2 signaling pathway and function
Mechanistic target of rapamycin signaling in mouse models of accelerated aging. Jin Young Lee, et al. J Gerontol A Biol Sci Med Sci. 2020 Jan;75(1):64-72. PMC6909891, F1

Overview of mechanistic target of rapamycin complex 1 (mTORC1) and mTORC2 signaling pathway and function.

Candidate Homo sapiens genes, from OCR of the figure and alias matching: IGF1, TSC2, TSC1, ULK1
